CDC42 signaling events

Organism: Homo sapiens
Source: NCI-Nature Pathway Interaction Database cdc42_pathway

Outcomes:
- cell motility: positive regulators: PI3K {active, form 1}
- positive regulation of NF-kappaB transcription factor activity: positive regulators: CDC42/GTP {active}
- neuron projection development: positive regulators: IQGAP3 {active}
- actin filament depolymerization: inhibited by: cofilin (CFL1) {inactive, phosphorylated residue}
- cytokinesis: positive regulators: CDC42/GTP/IQGAP1 {active}
- establishment of cell polarity: positive regulators: APC/DLG1
- establishment of cell polarity: positive regulators: myosin II complex {active}
- establishment of cell polarity: positive regulators: PKC zeta/Par3/Par6/CDC42/GTP
- endothelial cell morphogenesis: positive regulators: Erk1-2-active (MAPK3) {active}
- RNA splicing: positive regulators: p70S6K (RPS6KB1) {active}
- regulation of filopodium assembly: positive regulators: CDC42/GTP/IRSP53/Eps8 {active}
- regulation of filopodium assembly: positive regulators: mDia2 (DIAPH3) {active}
- regulation of filopodium assembly: positive regulators: CDC42/GTP/IRSP53/Mena {active}
- regulation of filopodium assembly: positive regulators: CDC42/GTP/IRSP53/N-WASP
- retrograde vesicle-mediated transport, Golgi to ER: positive regulators: Arp2/3 complex {active}
- exocytosis: positive regulators: Exo70/SEPT2/IQGAP1
- actin cytoskeleton organization: positive regulators: Arp2/3 complex {active}
- actin cytoskeleton organization: positive regulators: PAK4 {active}
- actin cytoskeleton organization: positive regulators: CDC42/GTP/IQGAP1 {active}
- cell proliferation: positive regulators: CDC42/GTP/IQGAP1 {active}
- cell migration: positive regulators: p130 CAS (BCAR1) {active, O4'-phospho-L-tyrosine at 165, O4'-phospho-L-tyrosine at 249, O4'-phospho-L-tyrosine at 410}

Steps (the source gives no order; links and order are inferred where one step's product is used by another):

1. Transport with reaction
Reaction: MAP3K11 {inactive} [perinuclear region of cytoplasm] => MAP3K11 {active, O-phospho-L-threonine at 277, O-phospho-L-serine at 281} [plasma membrane]
Catalysed by: CDC42/GTP {active} [plasma membrane]
Where:
  CDC42/GTP {active} = complex of CDC42, GTP
References, PMID: 16253996, 8910292
Leads to: step 2

2.
Reaction: MEKK1 (MAP3K1) => MEKK1 (MAP3K1) {active, O-phospho-L-threonine at 1400, O-phospho-L-threonine at 1412}
Catalysed by: MAP3K11 {active, O-phospho-L-threonine at 277, O-phospho-L-serine at 281} [plasma membrane]
References, PMID: 16253996, 8910292
Leads to: step 3, step 6

3.
Reaction: MKK7 (MAP2K7) => MKK7 (MAP2K7) {active}
Catalysed by: MEKK1 (MAP3K1) {active, O-phospho-L-threonine at 1400, O-phospho-L-threonine at 1412}
Positive regulators: the process cellular response to amino acid starvation
References, PMID: 19822663
Leads to: step 4

4.
Reaction: JNK2 (MAPK9) => JNK2 (MAPK9) {active, O-phospho-L-threonine at 183, O4'-phospho-L-tyrosine at 185}
Catalysed by: MKK7 (MAP2K7) {active}
References, PMID: 19822663
Leads to: step 5

5.
Reaction: ATF2 => ATF2 {active, O-phospho-L-threonine at 69, O-phospho-L-threonine at 71} [nucleus]
Catalysed by: JNK2 (MAPK9) {active, O-phospho-L-threonine at 183, O4'-phospho-L-tyrosine at 185}
References, PMID: 19822663
Leads to: step 11

6.
Reaction: MKK4 (MAP2K4) => MKK4 (MAP2K4) {active, O-phospho-L-threonine at 261}
Catalysed by: MEKK1 (MAP3K1) {active, O-phospho-L-threonine at 1400, O-phospho-L-threonine at 1412}
References, PMID: 8910292, 7600582
Leads to: step 7

7.
Reaction: Jnk1 (MAPK8) => Jnk1 (MAPK8) {active, O-phospho-L-threonine at 183, O4'-phospho-L-tyrosine at 185}
Catalysed by: MKK4 (MAP2K4) {active, O-phospho-L-threonine at 261}
References, PMID: 7600581, 7652575, 8910292, 7600582
Leads to: step 8, step 10, cell proliferation

8.
Reaction: Jun => Jun {active, O-phospho-L-serine at 63, O-phospho-L-serine at 73, O-phospho-L-threonine at 91, O-phospho-L-threonine at 93}
Catalysed by: Jnk1 (MAPK8) {active, O-phospho-L-threonine at 183, O4'-phospho-L-tyrosine at 185}
References, PMID: 7652575, 7600582
Leads to: step 9

9.
Inputs: Jun {active, O-phospho-L-serine at 63, O-phospho-L-serine at 73, O-phospho-L-threonine at 91, O-phospho-L-threonine at 93}
References, PMID: 7652575

10.
Reaction: ATF2 => ATF2 {active, O-phospho-L-threonine at 69, O-phospho-L-threonine at 71} [nucleus]
Catalysed by: Jnk1 (MAPK8) {active, O-phospho-L-threonine at 183, O4'-phospho-L-tyrosine at 185}
References, PMID: 9317150
Leads to: step 11

11.
Inputs: ATF2 {active, O-phospho-L-threonine at 69, O-phospho-L-threonine at 71}
Takes place in: nucleus
References, PMID: 9317150, 19822663

12. Complex assembly
Reaction: CDC42/GTP {active} [plasma membrane] + PKC epsilon/Par3/Par6 => PKC epsilon/Par3/Par6/CDC42/GTP
Where:
  PKC epsilon/Par3/Par6 = complex of PAR3 (F2RL2), PKC epsilon (PRKCE), Par6 (PARD6A)
  PKC epsilon/Par3/Par6/CDC42/GTP = complex of CDC42, PAR3 (F2RL2), PKC epsilon (PRKCE) {active}, Par6 (PARD6A), GTP
References, PMID: 18319301, 19435802
Leads to: step 13

13.
Reaction: PAK2-PAK4 => PAK2-PAK4 {active}
Catalysed by: Src-Yes {active} | PKC epsilon/Par3/Par6/CDC42/GTP
Where:
  PAK2-PAK4 = any of PAK4, PAK2
  PAK2-PAK4 {active} = any of PAK4, PAK2
  Src-Yes {active} = any of Yes (YES1), Src
References, PMID: 18319301, 19435802
Leads to: step 14

14.
Reaction: RAF1-BRAF => RAF1-BRAF {active}
Catalysed by: PAK2-PAK4 {active}
Where:
  RAF1-BRAF = any of RAF1, BRAF
  RAF1-BRAF {active} = any of RAF1, BRAF
References, PMID: 18319301, 19435802
Leads to: step 15

15.
Reaction: Erk1-2 => Erk1-2-active (MAPK3) {active}
Catalysed by: RAF1-BRAF {active}
Where:
  Erk1-2 = any of Erk1 (MAPK3), Erk2 (MAPK1)
  Erk1-2-active (MAPK3) {active} = any of Erk1 (MAPK3) {active, O-phospho-L-threonine at 201, O4'-phospho-L-tyrosine at 203}, Erk2 (MAPK1) {active, O-phospho-L-threonine at 182, O4'-phospho-L-tyrosine at 184}
References, PMID: 18319301, 19435802
Leads to: endothelial cell morphogenesis, cell migration, cell proliferation

16.
Reaction: Par6/PKC zeta {form 1} => Par6/PKC zeta {form 2}
Catalysed by: CDC42/GTP {active} [plasma membrane]
Where:
  Par6/PKC zeta {form 1} = complex of PKC zeta (PRKCZ), Par6 (PARD6A)
  Par6/PKC zeta {form 2} = complex of PKC zeta (PRKCZ) {active}, Par6 (PARD6A)
References, PMID: 17081755, 16157700, 12610628, 11525734
Leads to: step 19, step 17

17.
Reaction: GSK3beta => GSK3beta {inactive, O-phospho-L-serine at 9} [cell leading edge]
Catalysed by: Par6/PKC zeta {form 2}
References, PMID: 16157700, 12610628, 11525734
Leads to: step 18

18.
Reaction: APC => APC [microtubule]
Catalysed by: GSK3beta {inactive, O-phospho-L-serine at 9} [cell leading edge]
References, PMID: 12610628
Leads to: step 20

19. Transport
Reaction: DLG1 => DLG1 [cell leading edge]
Catalysed by: Par6/PKC zeta {form 2}
References, PMID: 16157700
Leads to: step 20

20. Complex assembly
Reaction: DLG1 [cell leading edge] + APC [microtubule] => APC/DLG1 [cell leading edge]
Where:
  APC/DLG1 = complex of DLG1, APC
References, PMID: 16157700
Leads to: establishment of cell polarity

21. Complex assembly
Reaction: PAK1 (dimer) {inactive} => 2 PAK1 {active, O-phospho-L-serine, O-phospho-L-threonine}
Catalysed by: CDC42/GTP {active} [plasma membrane]
Where:
  PAK1 (dimer) {inactive} = complex of 2 PAK1
References, PMID: 10559936, 17522712, 11804587, 8107774, 15572110
Leads to: step 26, step 22, step 24

22.
Reaction: MKK3-MKK6 => MKK3-MKK6-active (MAP2K3) {active}
Catalysed by: PAK1 {active, O-phospho-L-serine, O-phospho-L-threonine}
Where:
  MKK3-MKK6 = any of MKK3 (MAP2K3), MKK6 (MAP2K6)
  MKK3-MKK6-active (MAP2K3) {active} = any of MKK3 (MAP2K3) {O-phospho-L-serine at 218, O-phospho-L-threonine at 222}, MKK6 (MAP2K6) {O-phospho-L-serine at 207, O-phospho-L-threonine at 211}
References, PMID: 11309380, 7592586, 11304531, 14970210
Leads to: step 23

23.
Reaction: p38 alpha (MAPK14) => p38 alpha (MAPK14) {active, O-phospho-L-threonine at 180, O4'-phospho-L-tyrosine at 182}
Catalysed by: MKK3-MKK6-active (MAP2K3) {active}
References, PMID: 11309380, 18586681, 7592586, 11304531, 10734320, 14970210
Leads to: cell proliferation

24.
Reaction: LIMK1 => LIMK1 {active, O-phospho-L-threonine at 508}
Catalysed by: PAK1 {active, O-phospho-L-serine, O-phospho-L-threonine}
References, PMID: 10559936
Leads to: step 25

25.
Reaction: cofilin (CFL1) => cofilin (CFL1) {inactive, phosphorylated residue}
Catalysed by: LIMK1 {active, O-phospho-L-threonine at 508}
References, PMID: 10559936
Leads to: actin filament depolymerization

26. Complex assembly
Reaction: RHOGDI/RAC1/GDP [cytoplasm] => RHOGDI (ARHGDIA) {O-phospho-L-serine at 101, O-phospho-L-serine at 174} [cytoplasm] + RAC1/GDP {inactive, form 1} [plasma membrane]
Catalysed by: PAK1 {active, O-phospho-L-serine, O-phospho-L-threonine}
Where:
  RHOGDI/RAC1/GDP = complex of Rac1, RHOGDI (ARHGDIA), GDP
  RAC1/GDP {inactive, form 1} = complex of Rac1, GDP
References, PMID: 15225553

27.
Reaction: MRCK (CDC42BPA) => MRCK (CDC42BPA) {active, O-phospho-L-serine at 222, O-phospho-L-serine at 234, O-phospho-L-threonine at 240}
Catalysed by: CDC42/GTP {active} [plasma membrane]
References, PMID: 15882626
Leads to: step 28

28.
Reaction: myosin II complex {form 1} => myosin II complex {active}
Catalysed by: MRCK (CDC42BPA) {active, O-phospho-L-serine at 222, O-phospho-L-serine at 234, O-phospho-L-threonine at 240}
Where:
  myosin II complex {form 1} = complex of MYL2 {phosphorylated residue}
  myosin II complex {active} = complex of MYL2 {phosphorylated residue}
References, PMID: 15882626
Leads to: establishment of cell polarity

29.
Reaction: mTOR => mTOR {active}
Catalysed by: Phosphatidic acid (PLPP1) [plasma membrane]
References, PMID: 14653992
Leads to: step 40, step 41, step 42

30. Complex assembly
Reaction: CDC42/GTP {active} [plasma membrane] + IRSP53 (BAIAP2) => CDC42/GTP/IRSP53 {active}
Where:
  CDC42/GTP/IRSP53 {active} = complex of CDC42, IRSP53 (BAIAP2), GTP
References, PMID: 18448434, 17115031, 11696321, 17580073
Leads to: step 31, step 32, step 33

31. Complex assembly
Reaction: Mena (ENAH) + CDC42/GTP/IRSP53 {active} => CDC42/GTP/IRSP53/Mena {active}
Where:
  CDC42/GTP/IRSP53/Mena {active} = complex of CDC42, IRSP53 (BAIAP2), Mena (ENAH), GTP
References, PMID: 18448434, 11696321
Leads to: regulation of filopodium assembly

32. Complex assembly
Reaction: N-WASP (WASL) + CDC42/GTP/IRSP53 {active} => CDC42/GTP/IRSP53/N-WASP
Where:
  CDC42/GTP/IRSP53/N-WASP = complex of CDC42, N-WASP (WASL) {active}, IRSP53 (BAIAP2), GTP
References, PMID: 18448434
Leads to: regulation of filopodium assembly

33. Complex assembly
Reaction: CDC42/GTP/IRSP53 {active} + Eps8 => CDC42/GTP/IRSP53/Eps8 {active}
Where:
  CDC42/GTP/IRSP53/Eps8 {active} = complex of CDC42, Eps8, IRSP53 (BAIAP2), GTP
References, PMID: 18448434, 17115031
Leads to: regulation of filopodium assembly

34.
Reaction: VAV2 => VAV2 {active}
Catalysed by: CDC42/GTP {active} [plasma membrane]
References, PMID: 15485841
Leads to: step 35

35.
Reaction: RAC1/GDP {inactive, form 1} + GTP => GDP + RAC1/GTP {active, form 1}
Catalysed by: VAV2 {active}
Where:
  RAC1/GTP {active, form 1} = complex of Rac1, GTP
References, PMID: 15485841
Leads to: step 48, cell migration

36. Complex assembly
Reaction: CDC42/GTP {active} + IQGAP1 => CDC42/GTP/IQGAP1 {active}
Where:
  CDC42/GTP/IQGAP1 {active} = complex of CDC42, IQGAP1, GTP
References, PMID: 8670801, 8702968, 9867866, 12745076, 9368021, 11948177
Leads to: step 38, step 37, actin cytoskeleton organization, cell proliferation, cytokinesis

37. Complex assembly
Reaction: Exo70/SEPT2 + IQGAP1 => Exo70/SEPT2/IQGAP1
Inhibited by: CDC42/GTP/IQGAP1 {active}
Where:
  Exo70/SEPT2 = complex of Exo70 (EXOC7), SEPT2 (SEPTIN2)
  Exo70/SEPT2/IQGAP1 = complex of Exo70 (EXOC7), SEPT2 (SEPTIN2), IQGAP1
References, PMID: 18216334
Leads to: exocytosis

38.
Reaction: E-cadherin/Ca2+/beta catenin/alpha catenin [cell-cell junction] + IQGAP1 => E-cadherin/beta catenin/IQGAP1 [plasma membrane] + Ca2+ + alpha catenin (CTNNA1) [cytoplasm]
Inhibited by: CDC42/GTP/IQGAP1 {active}
Where:
  E-cadherin/Ca2+/beta catenin/alpha catenin = complex of E-cadherin (CDH1), Ca2+, alpha catenin (CTNNA1), beta catenin (CTNNB1)
  E-cadherin/beta catenin/IQGAP1 = complex of E-cadherin (CDH1), beta catenin (CTNNB1), IQGAP1
References, PMID: 10473551, 9694656

39.
Reaction: mTOR => mTOR {active}
Catalysed by: CDC42/GTP {active} [plasma membrane]
Positive regulators: the process response to retinoic acid
References, PMID: 19097998
Leads to: step 40, step 41, step 42

40.
Reaction: p70S6K (RPS6KB1) => p70S6K (RPS6KB1) {active}
Catalysed by: mTOR {active}
References, PMID: 14653992
Leads to: RNA splicing

41. Gene expression
Product: Pax6
Takes place in: nucleus
Positive regulators: mTOR {active}
References, PMID: 19097998

42. Gene expression
Product: Hes5
Takes place in: nucleus
Positive regulators: mTOR {active}
References, PMID: 19097998

43.
Reaction: N-WASP (WASL) => N-WASP (WASL) {active}
Catalysed by: CDC42/GTP {active} [plasma membrane] | PI-4-5-P2 [plasma membrane]
References, PMID: 10995437, 8643625, 8625410, 10219243
Leads to: step 44, step 45

44.
Reaction: Arp2/3 complex => Arp2/3 complex {active}
Takes place in: Golgi apparatus
Catalysed by: N-WASP (WASL) {active}
Where:
  Arp2/3 complex = complex of ARPC5, ARPC3, ARPC4, ARP2 (ACTR2), ARPC1B, ARP3 (ACTR3), ARPC2
  Arp2/3 complex {active} = complex of ARPC5, ARPC3, ARPC4, ARP2 (ACTR2), ARPC1B, ARP3 (ACTR3), ARPC2
References, PMID: 15479449, 11907268
Leads to: retrograde vesicle-mediated transport, Golgi to ER

45.
Reaction: Arp2/3 complex => Arp2/3 complex {active}
Catalysed by: N-WASP (WASL) {active}
References, PMID: 10995437, 10219243
Leads to: actin cytoskeleton organization

46.
Reaction: alphaPIX (dimer) => alphaPIX (dimer) {active}
Catalysed by: CDC42/GTP {active} [plasma membrane]
Where:
  alphaPIX (dimer) = complex of 2 alphaPIX (ARHGEF6)
  alphaPIX (dimer) {active} = complex of 2 alphaPIX (ARHGEF6)
References, PMID: 19826000, 15649357
Leads to: step 47

47.
Reaction: RAC1/GDP {inactive, form 1} + GTP => GDP + RAC1/GTP {active, form 1}
Catalysed by: alphaPIX (dimer) {active}
References, PMID: 15649357
Leads to: step 48, cell migration

48. Complex assembly
Inputs: RAC1/GTP {active, form 1}

49.
Reaction: LIMK2 => LIMK2 {active}
Catalysed by: CDC42/GTP {active} [plasma membrane]
References, PMID: 10613909
Leads to: step 50

50.
Reaction: cofilin (CFL1) => cofilin (CFL1) {inactive, phosphorylated residue}
Catalysed by: LIMK2 {active}
References, PMID: 10613909
Leads to: actin filament depolymerization

51. Complex assembly
Reaction: PKC zeta/Par3/Par6 + CDC42/GTP {active} [plasma membrane] => PKC zeta/Par3/Par6/CDC42/GTP
Where:
  PKC zeta/Par3/Par6 = complex of PAR3 (F2RL2), PKC zeta (PRKCZ), Par6 (PARD6A)
  PKC zeta/Par3/Par6/CDC42/GTP = complex of CDC42, PAR3 (F2RL2), PKC zeta (PRKCZ) {active}, Par6 (PARD6A), GTP
References, PMID: 10934475, 10934474
Leads to: step 52, establishment of cell polarity

52.
Reaction: Tiam1 => Tiam1 {active}
Catalysed by: PKC zeta/Par3/Par6/CDC42/GTP
References, PMID: 15723051
Leads to: step 53

53.
Inputs: Tiam1 {active}

54. Complex assembly
Reaction: CDC42/GTP {active} [plasma membrane] + ACK1 (TNK2) => CDC42/GTP/ACK1
Where:
  CDC42/GTP/ACK1 = complex of ACK1 (TNK2) {active}, CDC42 {inactive}, GTP
References, PMID: 10360579, 8497321, 17038317
Leads to: step 55

55.
Reaction: p130 CAS (BCAR1) => p130 CAS (BCAR1) {active, O4'-phospho-L-tyrosine at 165, O4'-phospho-L-tyrosine at 249, O4'-phospho-L-tyrosine at 410}
Catalysed by: CDC42/GTP/ACK1
References, PMID: 17038317
Leads to: cell migration

56.
Reaction: PLD1 => PLD1 {active} [plasma membrane]
Catalysed by: CDC42/GTP {active} [plasma membrane]
References, PMID: 10747870
Leads to: step 57

57.
Reaction: Phosphatidylcholine [plasma membrane] => Phosphatidic acid [plasma membrane] + Choline
Catalysed by: PLD1 {active} [plasma membrane]
References, PMID: 14653992

58.
Reaction: PI3K {form 2} => PI3K {active, form 1}
Catalysed by: CDC42/GTP {active}
Where:
  PI3K {form 2} = complex of P110-alpha (PIK3CA), PIK3R1
  PI3K {active, form 1} = complex of P110-alpha (PIK3CA), PIK3R1
References, PMID: 7629060, 9403696, 8034624
Leads to: cell motility

59.
Reaction: IQGAP3 => IQGAP3 {active}
Catalysed by: CDC42/GTP {active} [plasma membrane]
References, PMID: 17244649
Leads to: neuron projection development

60.
Reaction: PAK4 => PAK4 {active}
Catalysed by: CDC42/GTP {active} [plasma membrane]
References, PMID: 9822598
Leads to: actin cytoskeleton organization

61.
Reaction: p70S6K (RPS6KB1) => p70S6K (RPS6KB1) {active}
Catalysed by: CDC42/GTP {active} [plasma membrane]
References, PMID: 8653792
Leads to: RNA splicing

62.
Reaction: mDia2 (DIAPH3) => mDia2 (DIAPH3) {active}
Catalysed by: CDC42/GTP {active} [plasma membrane]
References, PMID: 12676083
Leads to: regulation of filopodium assembly

63. Transport with reaction
Reaction: RASGRF1 => RASGRF1 {active} [plasma membrane]
Inhibited by: CDC42/GDP {inactive} [plasma membrane]
Where:
  CDC42/GDP {inactive} = complex of CDC42, GDP
References, PMID: 10840034, 11285260
Leads to: step 64

64.
Reaction: HRAS/GDP {inactive} + GTP => GDP + HRAS/GTP {active}
Catalysed by: RASGRF1 {active} [plasma membrane]
Where:
  HRAS/GDP {inactive} = complex of GDP, HRAS
  HRAS/GTP {active} = complex of HRAS, GTP
References, PMID: 10840034, 11285260

65. Complex assembly
Reaction: CDC42/GTP {active} [plasma membrane] + Cbl [cytoplasm] + betaPIX (ARHGEF7) {active, O4'-phospho-L-tyrosine} => betaPIX/CDC42/GTP/CBL [cytoplasm]
Where:
  betaPIX/CDC42/GTP/CBL = complex of CDC42, Cbl {inactive}, betaPIX (ARHGEF7), GTP
References, PMID: 16892055, 16407834, 14505571

Genes (71): ACTR2, ACTR3, APC, ARHGDIA, ARHGEF6, ARHGEF7, ARPC1B, ARPC2, ARPC3, ARPC4, ARPC5, ATF2, BAIAP2, BCAR1, BRAF, CBL, CDC42, CDC42BPA, CDH1, CFL1, CTNNA1, CTNNB1, DIAPH3, DLG1, ENAH, EPS8, EXOC7, F2RL2, GSK3B, HES5, HRAS, IQGAP1, IQGAP3, JUN, LIMK1, LIMK2, MAP2K3, MAP2K4, MAP2K6, MAP2K7, MAP3K1, MAP3K11, MAPK1, MAPK14, MAPK3, MAPK8, MAPK9, MTOR, MYL2, PAK1, PAK2, PAK4, PARD6A, PAX6, PIK3CA, PIK3R1, PLD1, PLPP1, PRKCE, PRKCZ, RAC1, RAF1, RASGRF1, RPS6KB1, SEPTIN2, SRC, TIAM1, TNK2, VAV2, WASL, YES1